MNXR101689: Molybdate transport via ABC system

Reaction: H(+) [side 1] + ADP [side 1] + molybdate [side 1] + phosphate [side 1] = ATP [side 1] + molybdate [side 2] + H2O [side 1]
Mass and charge balanced. Transport between compartments.
Compounds:
- H(+) (MNXM1; mnx:PROTON), H, charge 1, SMILES [H+]
- ADP (MNXM40333; chebi:456216), C10H12N5O10P2, charge -3, SMILES NC1=NC=NC2=C1N=CN2[C@@H]1O[C@H](COP(=O)([O-])OP(=O)([O-])[O-])[C@@H](O)[C@H]1O
- molybdate (MNXM726092; chebi:36264), MoO4, charge -2, SMILES O=[Mo](=O)([O-])[O-]
- phosphate (MNXM9; chebi:43474), HO4P, charge -2, SMILES [H]OP(=O)([O-])[O-]
- ATP (MNXM3; chebi:30616), C10H12N5O13P3, charge -4, SMILES NC1=NC=NC2=C1N=CN2[C@@H]1O[C@H](COP(=O)([O-])OP(=O)([O-])OP(=O)([O-])[O-])[C@@H](O)[C@H]1O
- H2O (WATER; mnx:WATER), H2O, charge 0, SMILES [H]O[H]
EC numbers: 3.6.3.29 (Transferred entry: 7.3.2.5); 3.A.1.8.-; 7.3.2.5 (ABC-type molybdate transporter)

The same reaction in each source database:
- BiGG MOBDabc (Molybdate transport via ABC system): ADP C10H12N5O10P2 [cytosol] + H+ [cytosol] + Molybdate [cytosol] + Phosphate [cytosol] = ATP C10H12N5O13P3 [cytosol] + H2O H2O [cytosol] + Molybdate [extracellular]
- BiGG MOBDabcpp (Molybdate transport via ABC system (periplasm)): ADP C10H12N5O10P2 [cytosol] + H+ [cytosol] + Molybdate [cytosol] + Phosphate [cytosol] = ATP C10H12N5O13P3 [cytosol] + H2O H2O [cytosol] + Molybdate [periplasm]
- MetaCyc ABC-19-RXN: ATP [inside] + molybdate [outside] + H2O [inside] => ADP [inside] + phosphate [inside] + molybdate [inside] + H+ [inside]
- ModelSEED rxn05619 (ATP phosphohydrolase (molybdate-importing); 3.6.3.29-RXN.ce; ABC-19-RXN.cp; molybdate transport via ABC system; molybdate-transporting ATPase): H2O [inside] + ATP [inside] + Molybdate [outside] = ADP [inside] + Phosphate [inside] + H+ [inside] + Molybdate [inside]
- ModelSEED rxn08955 (ABC-19-RXN.cp; ATP phosphohydrolase (molybdate-importing); molybdate transport via ABC system; molybdate-transporting ATPase): H2O [inside] + ATP [inside] + Molybdate [outside] = ADP [inside] + Phosphate [inside] + H+ [inside] + Molybdate [inside]
